Type: chemical
Organism: Homo sapiens

Targets:
1. [this chemical] down-regulates LPAR1 by chemical inhibition. Other
2. [this chemical] down-regulates LPAR2 by chemical inhibition. Other
3. [this chemical] down-regulates LPAR3 by chemical inhibition. Other

Regulator: 3-[({4-[4-({[1-(2-chlorophenyl)ethoxy]carbonyl}amino)-3-methyl-1,2-oxazol-5-yl]phenyl}methyl)sulfanyl]propanoic acid
Identifier: CHEBI:91194